Relations of Homo sapiens LILRA6 in Comparative Toxicogenomics Database, through Pathway Commons
This database curates links between chemicals and genes. Its gene-to-gene pairs are inferred by rule, often only because both genes are linked to the same chemical, so the cited papers may not show a direct effect.

LILRA6 is affected by Arsenic [PMID 28793237]; CGP 52608 [PMID 28238834]; aristolochic acid A [PMID 33212167]; benzo[a]pyrene [PMID 27901495]; cadmium atom [PMID 35301059]; valproic acid [PMID 29154799].
LILRA6 is in a complex with RORA.